Carbimazole Action Pathway (SMP0124888, PW126392)

Organism: Homo sapiens
Category: Metabolite Pathway / Drug Action

Description:
Carbimazole an imidazole antithyroid agent used for the treatment of hyperthyroidism and thyrotoxicosis. It is also used to prepare patients for thyroidectomy. Carbimazole is a prodrug, which is converted to methimazole in the gastrointestinal tract or after absorption into the blood. Methimazole enters the thyroid gland and is transported into thyroid follicle cells, where it inhibits the production of the thyroid hormones T3 (liothyronine) and T4 (thyroxine). Thyroid hormone synthesis begins with iodide being transported into the follicle cell, through the Na+/I- symporter, then into the follicle lumen through the pendrin transporter. Iodide is oxidized to iodine using thyroid peroxidase (TPO). TPO catalyzes the iodination of the tyrosine molecules in thyroglobulin to produce mono-iodinated tyrosine (MIT) and di-iodinated tyrosine (DIT). The thyroglobulin molecules enter the follicle lumen for this reaction via exocytosis. Coupling of MIT and DIT occurs, again using TPO. Coupling produces T3 and T4 molecules which are still attached to the thyroglobulin molecule. This complex goes through endocytosis to enter the follicle cell, where proteolysis of the thyroglobulin molecule occurs to release T3 and T4, amino acids, and MIT and DIT molecules which may not have been coupled. T3 and T4 are secreted from the thyroid gland into the blood where they can go exert their effects in other organs. The Amino acids can be used in protein synthesis to produce more thyroglobulin molecules, and MIT and DIT are metabolized by iodotyrosine deiodinase I, to produce iodide and tyrosine which can be recycled to be used in process of thyroid hormone synthesis again. Methimazole inhibits TPO, preventing iodide oxidation, the incorporation of iodine into tyrosine molecules and coupling of MIT and DIT, as a result, the production of T3 and T4 is decreased and less T3 and T4 are secreted from the follicle cell, reducing the concentration of thyroid hormones in the blood. Common side effects from taking carbimazole may include nausea, vomiting, diarrhea, dizziness, headaches, painful joints, itchy skin, rash and thinning hair. Serious side effects may include neutropenia, acute pancreatitis, liver damage, infections and hypoglycemia.

Proteins:
Thyroid peroxidase (TPO, P07202); Thyroglobulin (TG, P01266); Sodium/iodide cotransporter (SLC5A5, Q92911); Pendrin (SLC26A4, O43511); Type I iodothyronine deiodinase (DIO1, P49895)

Compounds and other labels in the diagram:
2-Aminoacrylic acid; 3,5-Diiodo-L-tyrosine; Amino acids; Calcium; Carbimazole; Hydrogen Ion; Hydrogen peroxide; Iodide; Iodine; Iodotyrosine; L-Tyrosine; Liothyronine; Methimazole; NADP; NADPH; Protein; Sodium; Thyroxine; Water

References:
PMID 33125081, PMID 31424807, PMID 8094490, PMID 3595599, PMID 9186272, PMID 8806637, PMID 9329364, PMID 15057824, PMID 10468986, PMID 3475693, PMID 3453124, PMID 12139950, PMID 9790760